Automatic matches of the figure's words to Mus musculus gene names (unchecked): Cat2, Em, ac

Caption: Main signaling pathways activated by cannabinoid receptors. The canonical signaling pathway initiated by the binding of a cannabinoid to CBRs involves the coupling of the receptor to Gi/0 proteins. αi subunits can inhibit the activity of adenylyl cyclase (AC) and the synthesis of cAMP. This results in a decreased activation of PKA and an increased activation of potassium channels type A, which leads to membrane hyperpolarization. α0 subunits can in turn inhibit voltage dependent Ca2+ channels contributing to the inhibition of membrane depolarization. βγ subunits interact with other intracellular pathways related to PI3K or PKB/Akt. CBRs are also coupled to neutral sphingomyelinase (EMN), an enzyme that mediates the generation of ceramide from sphingomyelin (EM) in the plasma membrane. Ceramide acts as an intracellular signaling molecule than can activate several transcription factors including ERK, JNK and p38, and is involved, among other functions, on the control of cell fate and survival. AC: adenylyl cyclase; FAN: factor associated with neutral sphingomyelinase activation; N, P/Q: voltage-dependent calcium channels type N, P/Q; PKA: protein kinase A; PKB/Akt: protein kinase B; ERK: extracellular signal-regulated kinase; JNK: c-Jun N-terminal kinase; FAK: focal adhesion kinase; PI3K: phosphoinositide-3 kinase.
Paper: Cannabinoids: Well-Suited Candidates for the Treatment of Perinatal Brain Injury. David Fernández-López, et al. Brain Sci. 2013 Sep;3(3):1043-1059. PMC4061885, F2
Pathway figure: Main signaling pathways activated by cannabinoid receptors
